Curated chemical-gene interactions, Comparative Toxicogenomics Database
Organism: Rattus norvegicus

Interactions in context:
- the compound binds to and affects the activity of HTR1A protein (PMID 9809859)
- the compound binds to and results in increased activity of HTR1A protein (PMID 9548383)

Effects on cell and tissue processes:
- 1,2-benzisothiazol-3(2H)-one, 2-(4-(4-(7-chloro-2,3-dihydro-1,4-benzodioxin-5-yl)-1-piperazinyl)butyl)-, 1,1-dioxide inhibits the reaction [the compound affects positive regulation of behavioral fear response] (PMID 9809859)
- the compound affects positive regulation of behavioral fear response (PMID 9809859)
- N-(2-(4-(2-methoxyphenyl)-1-piperazinyl)ethyl)-N-(2-pyridinyl)cyclohexanecarboxamide inhibits the reaction [the compound affects positive regulation of behavioral fear response] (PMID 9809859)
- the compound results in decreased regulation of blood pressure, in Blood Vessels (PMID 7906241)
- the compound results in decreased regulation of heart rate, in Heart (PMID 7906241)

Compound: flesinoxan (MeSH C056895)
